Equation: spheroidene + 4 reduced [2Fe-2S]-[ferredoxin] + 2 O2 + 4 H(+) = spheroiden-2-one + 4 oxidized [2Fe-2S]-[ferredoxin] + 3 H2O
Participants:
- spheroidene: CHEBI:35330; formula C41H60O, charge 0; SMILES COC(C)(C)C/C=C/C(C)=C/C=C/C(C)=C/C=C/C(C)=C/C=C/C=C(C)/C=C/C=C(\C)CC/C=C(\C)CCC=C(C)C
- 4 x reduced [2Fe-2S]-[ferredoxin]: GENERIC:10001; reactive part [2Fe-2S](1+) (CHEBI:33738)
- 4 x H(+) [hydron]: CHEBI:15378; formula H, charge 1; SMILES [H+]
- 2 x O2 [dioxygen]: CHEBI:15379; formula O2, charge 0; SMILES O=O
- spheroiden-2-one: CHEBI:62480; formula C41H58O2, charge 0; SMILES COC(C)(C)C(=O)/C=C/C(C)=C/C=C/C(C)=C/C=C/C(C)=C/C=C/C=C(C)/C=C/C=C(\C)CC/C=C(\C)CCC=C(C)C
- 4 x oxidized [2Fe-2S]-[ferredoxin]: GENERIC:10000; reactive part [2Fe-2S](2+) (CHEBI:33737)
- 3 x H2O [water]: CHEBI:15377; formula H2O, charge 0; SMILES O
Reaction SMILES (left to right): COC(C)(C)C/C=C/C(C)=C/C=C/C(C)=C/C=C/C(C)=C/C=C/C=C(C)/C=C/C=C(\C)CC/C=C(\C)CCC=C(C)C.S1[Fe]S[Fe+]1.S1[Fe]S[Fe+]1.S1[Fe]S[Fe+]1.S1[Fe]S[Fe+]1.O=O.O=O.[H+].[H+].[H+].[H+]>>COC(C)(C)C(=O)/C=C/C(C)=C/C=C/C(C)=C/C=C/C(C)=C/C=C/C=C(C)/C=C/C=C(\C)CC/C=C(\C)CCC=C(C)C.S1[Fe+]S[Fe+]1.S1[Fe+]S[Fe+]1.S1[Fe+]S[Fe+]1.S1[Fe+]S[Fe+]1.[H]O[H].[H]O[H].[H]O[H]
Status: approved, chemically balanced.

Enzymes curated in Swiss-Prot (3 proteins, 3 organisms):
- Rhodobacter capsulatus (strain ATCC BAA-309 / NBRC 16581 / SB1003): crtA (P17055; physiological direction left-to-right; experimental; PMID:19136077)
- Rubrivivax gelatinosus (Rhodocyclus gelatinosus) (Rhodopseudomonas gelatinosa): crtA (Q83YH3; physiological direction left-to-right; experimental; PMID:19136077)
- Cereibacter sphaeroides (strain ATCC 17023 / DSM 158 / JCM 6121 / CCUG 31486 / LMG 2827 / NBRC 12203 / NCIMB 8253 / ATH 2.4.1.) (Rhodobacter sphaeroides): crtA (Q3J189; physiological direction left-to-right; by similarity)

Literature: PMID:20851979, PMID:19136077

Enzyme classification: EC 1.14.15.9, spheroidene monooxygenase
Gene Ontology function: GO:0043823 spheroidene monooxygenase activity
Cross-references: MetaCyc RXN-10670; KEGG R07537
Comment: Multi-step reaction: RHEA:49328 and RHEA:49332 and RHEA:49336.
Rhea entry RHEA:33027.
